MNXR176394: RXN-8329.c

Reaction: 1,2-di-(9Z,12Z-octadecadienoyl)-sn-glycero-3-phosphocholine (MNXM6595) = 1-(9Z,12Z-octadecadienoyl)-2-(9Z,12Z,15Z-octadecatrienoyl)-sn-glycero-3-phosphocholine (MNXM7978)
Not balanced or not checked.
Compounds:
- 1,2-di-(9Z,12Z-octadecadienoyl)-sn-glycero-3-phosphocholine (MNXM6595; chebi:42027), C44H80NO8P, charge 0, SMILES CCCCC/C=C\C/C=C\CCCCCCCC(=O)OC[C@H](COP(=O)([O-])OCC[N+](C)(C)C)OC(=O)CCCCCCC/C=C\C/C=C\CCCCC
- 1-(9Z,12Z-octadecadienoyl)-2-(9Z,12Z,15Z-octadecatrienoyl)-sn-glycero-3-phosphocholine (MNXM7978; chebi:89577), C44H78NO8P, charge 0, SMILES CC/C=C\C/C=C\C/C=C\CCCCCCCC(=O)O[C@H](COC(=O)CCCCCCC/C=C\C/C=C\CCCCC)COP(=O)([O-])OCC[N+](C)(C)C
EC numbers: 1.14.99.-

The same reaction in each source database:
- ModelSEED rxn22851 (RXN-8329.c): 1,2-(9Z,12Z-octadecadienoyl)-sn-glycero-3-phosphocholine = 2 H+ + 1-(9Z,12Z-octadecadienoyl)-2-(9Z,12Z,15Z-octadecatrienoyl)-sn-glycero-3-phosphocholine
- ModelSEED rxn24818 (RXN-8329.r): 1,2-(9Z,12Z-octadecadienoyl)-sn-glycero-3-phosphocholine = 2 H+ + 1-(9Z,12Z-octadecadienoyl)-2-(9Z,12Z,15Z-octadecatrienoyl)-sn-glycero-3-phosphocholine
